OptFlux repository model iBP722: Exchange and demand reactions
Organism: an organism that the file does not name
127 reactions.

Boundary reactions, extracellular space, leaves the system: L-Arginine; D-Xylose; beta-Alanine; Sodium; Heme; Lactose; myo-Inositol; D-Galactarate; 5'-Methylthioadenosine; Spermidine; Maltose; L-Tyrosine; Thiamin monophosphate; Carbonic acid; meso-2,6-Diaminoheptanedioate; D-Galactose; Adenine; Glycolaldehyde; Acetate; Succinate; L-Aspartate; e-; L-Valine; Formate; 5'-Deoxyadenosine; L-Cystathionine; Cellobiose; Adenosine; L-2,4-Diaminobutanoate; Hypoxanthine; L-Histidine; Sucrose; Oxaloacetate; Guanine; (S)-Malate; L-Threonine; D-Mannose; Inosine; Cytosine; Xanthine; Carbamoyl phosphate; 2-Oxoglutarate; Hexadecanoic acid; Glycine; Thymine; L-Alanine; D-Mannitol; Guanosine; L-Glutamine; 5-Dehydro-D-gluconate; L-Serine; Uracil; Glycerone; Thiosulfuric acid; (R)-Lactate; Thiamin diphosphate; L-Arabinose; D-Fructose; L-Lysine; L-Proline; L-Phenylalanine; L-Idonate; D-Galacturonate; Thymidine; Glycerol; Cytidine; D-Glucarate; L-Asparagine; Ascorbate; Citrate; S-Adenosyl-L-homocysteine; (4R,5S)-4,5,6-Trihydroxy-2,3-dioxohexanoate; D-Gluconic acid; Putrescine; L-Tryptophan; Tetradecanoic acid; D-Glutamate; Xanthosine; Deoxyguanosine; UDP-glucose; D-Sorbitol; Hydrogen peroxide; 4-Aminobutanoate; L-Leucine; D-Ribose; D-Glycerate; Fumarate; L-Isoleucine.
Boundary reactions, extracellular space, both ways: Oxygen; Calcium; Pantothenate; L-Cysteine; [2Fe-2S] iron-sulfur cluster; Potassium; H+; Magnesium; Biotin; Glutathione; Sulfate; NH4+; Copper; Pyridoxine; Thiamin; Heme O C49H56FeN4O5; Fe2+; Fe3+; Manganese; CO2; Adenosylcobalamin; L-Methionine; Water; Nitrite; D-Glucose; Zinc; L-Glutamate; Molybdate; Chloride; Nicotinate; [4Fe-4S] iron-sulfur cluster; Co2+; Nickel; Orthophosphate.
Boundary reactions, extracellular space, enters the system: Nitrate; Pyridoxal phosphate; Hydrogen.
Boundary reactions, cytosol, leaves the system: BIOMASS; Ethanol.